ATP + CoA + Citric acid = ADP + Acetyl-CoA + Oxaloacetic acid + Orthophosphate ( Lysine degradation )
Source: INOH, through Pathway Commons. Organism: Homo sapiens.
Genes (1): ACLY
Small molecules (7): ADP; ATP; Citric acid; Orthophosphate; Oxaloacetate; acetyl-CoA; coenzyme A
Pathway Commons derived these pairs by rule from the database's reactions. Any PMIDs belong to those reactions, and may not test the pair. Where INOH names a whole class, such as kinases, every member is listed, tested or not.

Network:
Each of Oxaloacetate, Citric acid, coenzyme A, acetyl-CoA is consumed under control of ACLY.
Each of Oxaloacetate, acetyl-CoA is used to produce ATP, Citric acid, coenzyme A.
Each of Citric acid, coenzyme A is used to produce Oxaloacetate, acetyl-CoA.
ACLY controls production of Oxaloacetate [PMID 2295639]; Citric acid, acetyl-CoA, coenzyme A.
Oxaloacetate reacts with ADP, Orthophosphate, acetyl-CoA.
Citric acid reacts with coenzyme A.
Orthophosphate reacts with Oxaloacetate, acetyl-CoA.
Oxaloacetate reacts with ADP, acetyl-CoA.
acetyl-CoA reacts with ADP.